Organism: Bos taurus
Type: enzyme
General function: Involved in ATP binding

Reactions
Transcription factor AP-1 => Transcription factor AP-1 + Hydrogen phosphate
Cyclic AMP-dependent transcription factor ATF-2 => Cyclic AMP-dependent transcription factor ATF-2 + Hydrogen phosphate

Associated metabolites
ADP

Protein: Mitogen-activated protein kinase 13 (gene MAPK13, UniProt Q5E9Q6, BMDBP01195)